glycerol kinase
Rhea reaction RHEA:21644 (part 1 of 2)

Enzyme classification: EC 2.7.1.30, glycerol kinase
Equation: glycerol + ATP = sn-glycerol 3-phosphate + ADP + H(+)
Left side:
- glycerol: CHEBI:17754; formula C3H8O3, charge 0; SMILES OCC(O)CO
- ATP [ATP(4−)]: CHEBI:30616; formula C10H12N5O13P3, charge -4; SMILES Nc1ncnc2c1ncn2[C@@H]1O[C@H](COP(=O)([O-])OP(=O)([O-])OP(=O)([O-])[O-])[C@@H](O)[C@H]1O
Right side:
- sn-glycerol 3-phosphate [sn-glycerol 3-phosphate(2−)]: CHEBI:57597; formula C3H7O6P, charge -2; SMILES O=P([O-])([O-])OC[C@H](O)CO
- ADP [ADP(3−)]: CHEBI:456216; formula C10H12N5O10P2, charge -3; SMILES Nc1ncnc2c1ncn2[C@@H]1O[C@H](COP(=O)([O-])OP(=O)([O-])[O-])[C@@H](O)[C@H]1O
- H(+) [hydron]: CHEBI:15378; formula H, charge 1; SMILES [H+]
Reaction SMILES (left to right): OCC(O)CO.NC1=NC=NC2=C1N=CN2[C@@H]1O[C@H](COP(=O)([O-])OP(=O)([O-])OP(=O)([O-])[O-])[C@@H](O)[C@H]1O>>O=P([O-])([O-])OC[C@H](O)CO.NC1=NC=NC2=C1N=CN2[C@@H]1O[C@H](COP(=O)([O-])OP(=O)([O-])[O-])[C@@H](O)[C@H]1O.[H+]
Status: approved, chemically balanced.
Gene Ontology function: GO:0004370 glycerol kinase activity
Cross-references: EcoCyc GLYCEROL-KIN-RXN; Reactome R-HSA-75887.3; MetaCyc GLYCEROL-KIN-RXN; KEGG R00847

Enzymes curated in Swiss-Prot (443 proteins, 428 organisms):
- Arabidopsis thaliana (Mouse-ear cress): GLPK, Glycerol kinase (Q9M8L4; experimental; PMID:14756771)
- Escherichia coli (strain K12): glpK, Glycerol kinase (P0A6F3; experimental; PMID:5335908)
- Homo sapiens (Human): GK, Glycerol kinase (P32189; physiological direction left-to-right; experimental; PMID:15845384, PMID:37021775); GK3, Glycerol kinase 3 (Q14409; physiological direction left-to-right; by similarity); GK2, Glycerol kinase 2 (Q14410; physiological direction left-to-right; by similarity); GK5, Glycerol kinase 5 (Q6ZS86; physiological direction left-to-right; by similarity)
- Mus musculus (Mouse): Gk, Glycerol kinase (Q64516; physiological direction left-to-right; experimental; PMID:8884278); Gk5, Glycerol kinase 5 (Q8BX05; physiological direction left-to-right; experimental; PMID:28607088); Gk2, Glycerol kinase 2 (Q9WU65; physiological direction left-to-right; by similarity)
- Thermococcus kodakarensis (strain ATCC BAA-918 / JCM 12380 / KOD1) (Pyrococcus kodakaraensis (strain KOD1)): glpK, Glycerol kinase (O93623; experimental; PMID:9930671)
- Trypanosoma brucei brucei: GK, Glycerol kinase, glycosomal (Q9NJP9; physiological direction left-to-right and right-to-left; experimental; PMID:10759857, PMID:11154065)
- Acaryochloris marina (strain MBIC 11017): glpK, Glycerol kinase (B0CB70; by sequence model)
- Acidiphilium cryptum (strain JF-5): glpK, Glycerol kinase (A5G146; by sequence model)
- Acidovorax ebreus (strain TPSY) (Diaphorobacter sp. (strain TPSY)): glpK, Glycerol kinase (B9MBT7; by sequence model)
- Acidovorax sp. (strain JS42): glpK, Glycerol kinase (A1W309; by sequence model)
- Acinetobacter baylyi (strain ATCC 33305 / BD413 / ADP1): glpK, Glycerol kinase (Q6FDN3; by sequence model)
- Aeromonas hydrophila subsp. hydrophila (strain ATCC 7966 / DSM 30187 / BCRC 13018 / CCUG 14551 / JCM 1027 / KCTC 2358 / NCIMB 9240 / NCTC 8049): glpK, Glycerol kinase (A0KIT3; by sequence model)
- Aeromonas salmonicida (strain A449): glpK, Glycerol kinase (A4SPA7; by sequence model)
- Afipia carboxidovorans (strain ATCC 49405 / DSM 1227 / KCTC 32145 / OM5) (Oligotropha carboxidovorans): glpK, Glycerol kinase (B6JJF0; by sequence model)
- Agathobacter rectalis (strain ATCC 33656 / DSM 3377 / JCM 17463 / KCTC 5835 / VPI 0990) (Eubacterium rectale): glpK, Glycerol kinase (C4ZGB4; by sequence model)
- Agrobacterium fabrum (strain C58 / ATCC 33970) (Agrobacterium tumefaciens (strain C58)): glpK, Glycerol kinase (Q8U940; by sequence model)
- Albidiferax ferrireducens (strain ATCC BAA-621 / DSM 15236 / T118) (Rhodoferax ferrireducens): glpK, Glycerol kinase (Q21S75; by sequence model)
- Alcanivorax borkumensis (strain ATCC 700651 / DSM 11573 / NCIMB 13689 / SK2): glpK, Glycerol kinase (Q0VRN6; by sequence model)
- Aliivibrio fischeri (strain ATCC 700601 / ES114) (Vibrio fischeri): glpK, Glycerol kinase (Q5E0Z0; by sequence model)
- Aliivibrio fischeri (strain MJ11) (Vibrio fischeri): glpK, Glycerol kinase (B5ET10; by sequence model)
- Aliivibrio salmonicida (strain LFI1238) (Vibrio salmonicida (strain LFI1238)): glpK, Glycerol kinase (B6ER09; by sequence model)
- Alkalilimnicola ehrlichii (strain ATCC BAA-1101 / DSM 17681 / MLHE-1): glpK, Glycerol kinase (Q0A923; by sequence model)
- Alkaliphilus metalliredigens (strain QYMF): glpK, Glycerol kinase (A6TKR6; by sequence model)
- Alkaliphilus oremlandii (strain OhILAs) (Clostridium oremlandii (strain OhILAs)): glpK, Glycerol kinase (A8MG11; by sequence model)
- Alteromonas mediterranea (strain DSM 17117 / CIP 110805 / LMG 28347 / Deep ecotype): glpK, Glycerol kinase (B4S2H6; by sequence model)
- Aquifex aeolicus (strain VF5): glpK, Glycerol kinase (O66746; by sequence model)
- Aromatoleum aromaticum (strain DSM 19018 / LMG 30748 / EbN1) (Azoarcus sp. (strain EbN1)): glpK, Glycerol kinase (Q5P212; by sequence model)
- Azoarcus olearius: glpK, Glycerol kinase (A1K962; by sequence model)
- Azorhizobium caulinodans (strain ATCC 43989 / DSM 5975 / JCM 20966 / LMG 6465 / NBRC 14845 / NCIMB 13405 / ORS 571): glpK, Glycerol kinase (A8I8V7; by sequence model)
- Azotobacter vinelandii (strain DJ / ATCC BAA-1303): glpK, Glycerol kinase (C1DHV0; by sequence model)
- Bacillus anthracis: glpK, Glycerol kinase (Q81U58; by sequence model)
- Bacillus anthracis (strain A0248): glpK, Glycerol kinase (C3P2T3; by sequence model)
- Bacillus anthracis (strain CDC 684 / NRRL 3495): glpK, Glycerol kinase (C3LCY4; by sequence model)
- Bacillus cereus (strain 03BB102): glpK, Glycerol kinase (C1EKE4; by sequence model)
- Bacillus cereus (strain AH187): glpK, Glycerol kinase (B7HYU3; by sequence model)
- Bacillus cereus (strain AH820): glpK, Glycerol kinase (B7JCV9; by sequence model)
- Bacillus cereus (strain ATCC 10987 / NRS 248): glpK, Glycerol kinase (Q73CE0; by sequence model)
- Bacillus cereus (strain ATCC 14579 / DSM 31 / CCUG 7414 / JCM 2152 / NBRC 15305 / NCIMB 9373 / NCTC 2599 / NRRL B-3711): glpK, Glycerol kinase (Q81GZ2; by sequence model)
- Bacillus cereus (strain B4264): glpK, Glycerol kinase (B7HG04; by sequence model)
- Bacillus cereus (strain G9842): glpK, Glycerol kinase (B7IKB1; by sequence model)
- Bacillus cereus (strain Q1): glpK, Glycerol kinase (B9IT52; by sequence model)
- Bacillus cereus (strain ZK / E33L): glpK, Glycerol kinase (Q63EX2; by sequence model)
- Bacillus cytotoxicus (strain DSM 22905 / CIP 110041 / 391-98 / NVH 391-98): glpK, Glycerol kinase (A7GLY7; by sequence model)
- Bacillus licheniformis (strain ATCC 14580 / DSM 13 / JCM 2505 / CCUG 7422 / NBRC 12200 / NCIMB 9375 / NCTC 10341 / NRRL NRS-1264 / Gibson 46): glpK, Glycerol kinase (Q65M11; by sequence model)
- Bacillus mycoides (strain KBAB4) (Bacillus weihenstephanensis): glpK, Glycerol kinase (A9VI58; by sequence model)
- Bacillus subtilis (strain 168): glpK, Glycerol kinase (P18157; by sequence model)
- Bacillus thuringiensis (strain Al Hakam): glpK, Glycerol kinase (A0RAP3; by sequence model)
- Bacillus thuringiensis subsp. konkukian (strain 97-27): glpK, Glycerol kinase (Q6HMD5; by sequence model)
- Bacillus velezensis (strain DSM 23117 / BGSC 10A6 / LMG 26770 / FZB42) (Bacillus amyloliquefaciens subsp. plantarum): glpK, Glycerol kinase (A7Z2U3; by sequence model)
- Bdellovibrio bacteriovorus (strain ATCC 15356 / DSM 50701 / NCIMB 9529 / HD100): glpK, Glycerol kinase (Q6MJQ2; by sequence model)
- Beijerinckia indica subsp. indica (strain ATCC 9039 / DSM 1715 / NCIMB 8712): glpK, Glycerol kinase (B2IE09; by sequence model)
- Beutenbergia cavernae (strain ATCC BAA-8 / DSM 12333 / CCUG 43141 / JCM 11478 / NBRC 16432 / NCIMB 13614 / HKI 0122): glpK, Glycerol kinase (C5C1C4; by sequence model)
- Bordetella bronchiseptica (strain ATCC BAA-588 / NCTC 13252 / RB50) (Alcaligenes bronchisepticus): glpK, Glycerol kinase (Q7WF38; by sequence model)
- Bordetella parapertussis (strain 12822 / ATCC BAA-587 / NCTC 13253): glpK, Glycerol kinase (Q7W3R1; by sequence model)
- Bordetella pertussis (strain Tohama I / ATCC BAA-589 / NCTC 13251): glpK, Glycerol kinase (Q7VSU7; by sequence model)
- Borrelia duttonii (strain Ly): glpK, Glycerol kinase (B5RL65; by sequence model)
- Borrelia garinii subsp. bavariensis (strain ATCC BAA-2496 / DSM 23469 / PBi) (Borreliella bavariensis): glpK, Glycerol kinase (Q662C3; by sequence model)
- Borrelia hermsii (strain HS1 / DAH): glpK, Glycerol kinase (B2RZV0; by sequence model)
- Borreliella afzelii (strain PKo) (Borrelia afzelii): glpK, Glycerol kinase (Q0SNS0; by sequence model)
- Borreliella burgdorferi (strain ATCC 35210 / DSM 4680 / CIP 102532 / B31) (Borrelia burgdorferi): glpK, Glycerol kinase (O51257; by sequence model)
- Borreliella burgdorferi (strain ZS7) (Borrelia burgdorferi): glpK, Glycerol kinase (B7J1G9; by sequence model)
- Bos taurus (Bovine): GK5, Glycerol kinase 5 (Q08D86; physiological direction left-to-right; by similarity); GK, Glycerol kinase (Q0IID9; physiological direction left-to-right; by similarity)
- Brachyspira hyodysenteriae (strain ATCC 49526 / WA1): glpK, Glycerol kinase (C0QVC0; by sequence model)
- Bradyrhizobium diazoefficiens (strain JCM 10833 / BCRC 13528 / IAM 13628 / NBRC 14792 / USDA 110): glpK, Glycerol kinase (Q89UK6; by sequence model)
- Bradyrhizobium sp. (strain BTAi1 / ATCC BAA-1182): glpK, Glycerol kinase (A5ES06; by sequence model)
- Bradyrhizobium sp. (strain ORS 278): glpK, Glycerol kinase (A4YLX6; by sequence model)
- Brevibacillus brevis (strain 47 / JCM 6285 / NBRC 100599): glpK, Glycerol kinase (C0Z5A8; by sequence model)
- Brucella anthropi (strain ATCC 49188 / DSM 6882 / CCUG 24695 / JCM 21032 / LMG 3331 / NBRC 15819 / NCTC 12168 / Alc 37) (Ochrobactrum anthropi): glpK, Glycerol kinase (A6WXV2; by sequence model)
- Brucella canis (strain ATCC 23365 / NCTC 10854 / RM-666): glpK, Glycerol kinase (A9MB89; by sequence model)
- Brucella melitensis biotype 1 (strain ATCC 23456 / CCUG 17765 / NCTC 10094 / 16M): glpK, Glycerol kinase (Q8YBR2; by sequence model)
- Brucella ovis (strain ATCC 25840 / 63/290 / NCTC 10512): glpK, Glycerol kinase (A5VUC1; by sequence model)
- Brucella suis (strain ATCC 23445 / NCTC 10510): glpK, Glycerol kinase (A9WYC6; by sequence model)
- Brucella suis biovar 1 (strain 1330): glpK, Glycerol kinase (Q8FWK8; by sequence model)
- Burkholderia ambifaria (strain ATCC BAA-244 / DSM 16087 / CCUG 44356 / LMG 19182 / AMMD) (Burkholderia cepacia (strain AMMD)): glpK, Glycerol kinase (Q0BC36; by sequence model)
- Burkholderia ambifaria (strain MC40-6): glpK, Glycerol kinase (B1YWB2; by sequence model)
- Burkholderia cenocepacia (strain HI2424): glpK, Glycerol kinase (A0KAA1; by sequence model)
- Burkholderia multivorans (strain ATCC 17616 / 249): glpK, Glycerol kinase (A9AFH2; by sequence model)
- Burkholderia orbicola (strain AU 1054): glpK, Glycerol kinase (Q1BTT7; by sequence model)
- Burkholderia orbicola (strain MC0-3): glpK, Glycerol kinase (B1JY43; by sequence model)
- Burkholderia pseudomallei (strain K96243): glpK, Glycerol kinase (Q63X50; by sequence model)
- Burkholderia thailandensis (strain ATCC 700388 / DSM 13276 / CCUG 48851 / CIP 106301 / E264): glpK, Glycerol kinase (Q2T0Z3; by sequence model)
- Burkholderia vietnamiensis (strain G4 / LMG 22486) (Burkholderia cepacia (strain R1808)): glpK, Glycerol kinase (A4JHM8; by sequence model)
- Caenorhabditis elegans: R11F4.1, Probable glycerol kinase (Q21944)
- Caldanaerobacter subterraneus subsp. tengcongensis (strain DSM 15242 / JCM 11007 / NBRC 100824 / MB4) (Thermoanaerobacter tengcongensis): glpK, Glycerol kinase (Q8R8J4; by sequence model)
- Carboxydothermus hydrogenoformans (strain ATCC BAA-161 / DSM 6008 / Z-2901): glpK, Glycerol kinase (Q3AB25; by sequence model)
- Cereibacter sphaeroides (strain ATCC 17023 / DSM 158 / JCM 6121 / CCUG 31486 / LMG 2827 / NBRC 12203 / NCIMB 8253 / ATH 2.4.1.) (Rhodobacter sphaeroides): glpK, Glycerol kinase (Q3J317; by sequence model)
- Cereibacter sphaeroides (strain ATCC 17025 / ATH 2.4.3) (Rhodobacter sphaeroides): glpK, Glycerol kinase (A4WRT7; by sequence model)
- Cereibacter sphaeroides (strain ATCC 17029 / ATH 2.4.9) (Rhodobacter sphaeroides): glpK, Glycerol kinase (A3PJB4; by sequence model)
- Cereibacter sphaeroides (strain KD131 / KCTC 12085) (Rhodobacter sphaeroides): glpK, Glycerol kinase (B9KRP4; by sequence model)
- Chelativorans sp. (strain BNC1): glpK, Glycerol kinase (Q11HY2; by sequence model)
- Chloroflexus aggregans (strain MD-66 / DSM 9485): glpK, Glycerol kinase (B8GC51; by sequence model)
- Chloroflexus aurantiacus (strain ATCC 29364 / DSM 637 / Y-400-fl): glpK, Glycerol kinase (B9LD34; by sequence model)
- Chloroflexus aurantiacus (strain ATCC 29366 / DSM 635 / J-10-fl): glpK, Glycerol kinase (A9WJ21; by sequence model)
- Chromobacterium violaceum (strain ATCC 12472 / DSM 30191 / JCM 1249 / CCUG 213 / NBRC 12614 / NCIMB 9131 / NCTC 9757 / MK): glpK, Glycerol kinase (Q7P1G2; by sequence model)
- Chromohalobacter israelensis (strain ATCC BAA-138 / DSM 3043 / CIP 106854 / NCIMB 13768 / 1H11) (Chromohalobacter salexigens): glpK, Glycerol kinase (Q1QVQ3; by sequence model)
- Citrifermentans bemidjiense (strain ATCC BAA-1014 / DSM 16622 / JCM 12645 / Bem) (Geobacter bemidjiensis): glpK, Glycerol kinase (B5EB79; by sequence model)
- Citrobacter koseri (strain ATCC BAA-895 / CDC 4225-83 / SGSC4696): glpK, Glycerol kinase (A8AL00; by sequence model)
- Clavibacter michiganensis subsp. michiganensis (strain NCPPB 382): glpK, Glycerol kinase (A5CS23; by sequence model)
- Clostridium acetobutylicum (strain ATCC 824 / DSM 792 / JCM 1419 / IAM 19013 / LMG 5710 / NBRC 13948 / NRRL B-527 / VKM B-1787 / 2291 / W): glpK, Glycerol kinase (Q97JG4; by sequence model)
- Clostridium beijerinckii (strain ATCC 51743 / NCIMB 8052) (Clostridium acetobutylicum): glpK, Glycerol kinase (A6M1Y8; by sequence model)
- Clostridium botulinum (strain 657 / Type Ba4): glpK, Glycerol kinase (C3L254; by sequence model)
- Clostridium botulinum (strain ATCC 19397 / Type A): glpK, Glycerol kinase (A7FX30; by sequence model)
- Clostridium botulinum (strain Alaska E43 / Type E3): glpK, Glycerol kinase (B2V358; by sequence model)
- Clostridium botulinum (strain Eklund 17B / Type B): glpK, Glycerol kinase (B2TN12; by sequence model)
- Clostridium botulinum (strain Hall / ATCC 3502 / NCTC 13319 / Type A): glpK, Glycerol kinase (A5I5M0; by sequence model)
- Clostridium botulinum (strain Kyoto / Type A2): glpK, Glycerol kinase (C1FUW6; by sequence model)
- Clostridium botulinum (strain Langeland / NCTC 10281 / Type F): glpK, Glycerol kinase (A7GH02; by sequence model)
- Clostridium botulinum (strain Loch Maree / Type A3): glpK, Glycerol kinase (B1KYK0; by sequence model)
- Clostridium botulinum (strain Okra / Type B1): glpK, Glycerol kinase (B1IKJ7; by sequence model)
- Clostridium perfringens (strain 13 / Type A): glpK, Glycerol kinase (Q8XHD3; by sequence model)
- Clostridium perfringens (strain ATCC 13124 / DSM 756 / JCM 1290 / NCIMB 6125 / NCTC 8237 / Type A): glpK, Glycerol kinase (Q0TMA0; by sequence model)
- Clostridium perfringens (strain SM101 / Type A): glpK, Glycerol kinase (Q0SQ01; by sequence model)
- Clostridium tetani (strain Massachusetts / E88): glpK2, Glycerol kinase 2 (Q891B8; by sequence model); glpK1, Glycerol kinase 1 (Q893Q3; by sequence model)
- Corynebacterium efficiens (strain DSM 44549 / YS-314 / AJ 12310 / JCM 11189 / NBRC 100395): glpK, Glycerol kinase (Q8FLY8; by sequence model)
- Corynebacterium glutamicum (strain ATCC 13032 / DSM 20300 / JCM 1318 / BCRC 11384 / CCUG 27702 / LMG 3730 / NBRC 12168 / NCIMB 10025 / NRRL B-2784 / 534): glpK, Glycerol kinase (Q8NLP9; by sequence model)
- Corynebacterium glutamicum (strain R): glpK, Glycerol kinase (A4QHT1; by sequence model)
- Corynebacterium kroppenstedtii (strain DSM 44385 / JCM 11950 / CIP 105744 / CCUG 35717): glpK, Glycerol kinase (C4LGQ3; by sequence model)
- Coxiella burnetii (strain Dugway 5J108-111): glpK, Glycerol kinase (A9KCL1; by sequence model)
- Coxiella burnetii (strain RSA 331 / Henzerling II): glpK, Glycerol kinase (A9NCY5; by sequence model)
- Coxiella burnetii (strain RSA 493 / Nine Mile phase I): glpK, Glycerol kinase (Q83D14; by sequence model)
- Danio rerio (Zebrafish) (Brachydanio rerio): gk5, Glycerol kinase 5 (A0JPE9; physiological direction left-to-right; by similarity)
- Dechloromonas aromatica (strain RCB): glpK, Glycerol kinase (Q47ER3; by sequence model)
- Deinococcus radiodurans (strain ATCC 13939 / DSM 20539 / JCM 16871 / CCUG 27074 / LMG 4051 / NBRC 15346 / NCIMB 9279 / VKM B-1422 / R1): glpK, Glycerol kinase (Q9RT38; by sequence model)
- Delftia acidovorans (strain DSM 14801 / SPH-1): glpK, Glycerol kinase (A9BRV2; by sequence model)
- Desulfitobacterium hafniense (strain DSM 10664 / DCB-2): glpK, Glycerol kinase (B8FXS7; by sequence model)
- Desulforamulus reducens (strain ATCC BAA-1160 / DSM 100696 / MI-1) (Desulfotomaculum reducens): glpK, Glycerol kinase (A4J8E6; by sequence model)
- Desulfovibrio desulfuricans (strain ATCC 27774 / DSM 6949 / MB): glpK, Glycerol kinase (B8J0H2; by sequence model)
- Dichelobacter nodosus (strain VCS1703A): glpK, Glycerol kinase (A5EWH1; by sequence model)
- Dictyostelium discoideum (Social amoeba): gk, Probable glycerol kinase (Q54VT8)
- Ectopseudomonas mendocina (strain ymp) (Pseudomonas mendocina): glpK, Glycerol kinase (A4XXN1; by sequence model)
- Enterobacter sp. (strain 638): glpK, Glycerol kinase (A4WG72; by sequence model)
- Enterococcus casseliflavus (Enterococcus flavescens): glpK, Glycerol kinase (O34153; by sequence model)
- Enterococcus faecalis (strain ATCC 700802 / V583): glpK, Glycerol kinase (O34154; by sequence model)
- Escherichia coli (strain 55989 / EAEC): glpK, Glycerol kinase (B7LA23; by sequence model)
- Escherichia coli (strain ATCC 8739 / DSM 1576 / NBRC 3972 / NCIMB 8545 / WDCM 00012 / Crooks): glpK, Glycerol kinase (B1IVF3; by sequence model)
- Escherichia coli (strain K12 / DH10B): glpK, Glycerol kinase (B1XB92; by sequence model)
- Escherichia coli (strain K12 / MC4100 / BW2952): glpK, Glycerol kinase (C5A093; by sequence model)
- Escherichia coli (strain SMS-3-5 / SECEC): glpK, Glycerol kinase (B1LNM9; by sequence model)
- Escherichia coli O127:H6 (strain E2348/69 / EPEC): glpK, Glycerol kinase (B7UNP6; by sequence model)
- Escherichia coli O139:H28 (strain E24377A / ETEC): glpK, Glycerol kinase (A7ZUE0; by sequence model)
- Escherichia coli O157:H7: glpK, Glycerol kinase (P0A6F4; by sequence model)
- Escherichia coli O157:H7 (strain EC4115 / EHEC): glpK, Glycerol kinase (B5YZ64; by sequence model)
- Escherichia coli O17:K52:H18 (strain UMN026 / ExPEC): glpK, Glycerol kinase (B7NFM3; by sequence model)
- Escherichia coli O45:K1 (strain S88 / ExPEC): glpK, Glycerol kinase (B7MI58; by sequence model)
- Escherichia coli O6:H1 (strain CFT073 / ATCC 700928 / UPEC): glpK, Glycerol kinase (Q8FBC3; by sequence model)
- Escherichia coli O6:K15:H31 (strain 536 / UPEC): glpK, Glycerol kinase (Q0TAD8; by sequence model)
- Escherichia coli O7:K1 (strain IAI39 / ExPEC): glpK, Glycerol kinase (B7NU81; by sequence model)
- Escherichia coli O8 (strain IAI1): glpK, Glycerol kinase (B7M6X7; by sequence model)
- Escherichia coli O81 (strain ED1a): glpK, Glycerol kinase (B7N2R7; by sequence model)
- Escherichia coli O9:H4 (strain HS): glpK, Glycerol kinase (A8A731; by sequence model)
- Escherichia fergusonii (strain ATCC 35469 / DSM 13698 / CCUG 18766 / IAM 14443 / JCM 21226 / LMG 7866 / NBRC 102419 / NCTC 12128 / CDC 0568-73): glpK, Glycerol kinase (B7LUS9; by sequence model)
- Francisella philomiragia subsp. philomiragia (strain ATCC 25017 / CCUG 19701 / FSC 153 / O#319-036): glpK, Glycerol kinase (B0TWZ7; by sequence model)
- Francisella tularensis subsp. holarctica (strain FTNF002-00 / FTA): glpK, Glycerol kinase (A7NE12; by sequence model)
- Francisella tularensis subsp. holarctica (strain LVS): glpK, Glycerol kinase (Q2A1W9; by sequence model)
- Francisella tularensis subsp. holarctica (strain OSU18): glpK, Glycerol kinase (Q0BKK9; by sequence model)
- Francisella tularensis subsp. mediasiatica (strain FSC147): glpK, Glycerol kinase (B2SF32; by sequence model)
- Francisella tularensis subsp. novicida (strain ATCC 15482 / CCUG 33449 / U112): glpK, Glycerol kinase (A0Q880; by sequence model)
- Francisella tularensis subsp. tularensis (strain FSC 198): glpK, Glycerol kinase (Q14JU8; by sequence model)
- Francisella tularensis subsp. tularensis (strain SCHU S4 / Schu 4): glpK, Glycerol kinase (Q5NIE5; by sequence model)
- Francisella tularensis subsp. tularensis (strain WY96-3418): glpK, Glycerol kinase (A4IW85; by sequence model)
- Fusobacterium nucleatum subsp. nucleatum (strain ATCC 25586 / DSM 15643 / BCRC 10681 / CIP 101130 / JCM 8532 / KCTC 2640 / LMG 13131 / VPI 4355): glpK, Glycerol kinase (Q8RHZ9; by sequence model)
- Gallus gallus (Chicken): GK5, Glycerol kinase 5 (Q5ZMJ4; physiological direction left-to-right; by similarity)
- Geobacillus kaustophilus (strain HTA426): glpK, Glycerol kinase (Q5L091; by sequence model)
- Geobacillus sp. (strain WCH70): glpK, Glycerol kinase (C5DA06; by sequence model)
- Geobacter metallireducens (strain ATCC 53774 / DSM 7210 / GS-15): glpK, Glycerol kinase (Q39V17; by sequence model)
- Geobacter sp. (strain M21): glpK, Glycerol kinase (C6E1L8; by sequence model)
- Geobacter sulfurreducens (strain ATCC 51573 / DSM 12127 / PCA): glpK, Glycerol kinase (Q749I1; by sequence model)
- Gillisella ampelina (strain ATCC BAA-846 / DSM 112012 / S4) (Agrobacterium vitis): glpK, Glycerol kinase (B9JZR4; by sequence model)
- Gloeobacter violaceus (strain ATCC 29082 / PCC 7421): glpK, Glycerol kinase (Q7NJT1; by sequence model)
- Gluconobacter oxydans (strain 621H) (Gluconobacter suboxydans): glpK, Glycerol kinase (Q5FP70; by sequence model)
- Haemophilus influenzae (strain 86-028NP): glpK, Glycerol kinase (Q4QMM7; by sequence model)
- Haemophilus influenzae (strain ATCC 51907 / DSM 11121 / KW20 / Rd): glpK, Glycerol kinase (P44400; by sequence model)
- Haemophilus influenzae (strain PittEE): glpK, Glycerol kinase (A5UE44; by sequence model)
- Haemophilus influenzae (strain PittGG): glpK, Glycerol kinase (A5UHH7; by sequence model)
- Halalkalibacterium halodurans (strain ATCC BAA-125 / DSM 18197 / FERM 7344 / JCM 9153 / C-125) (Bacillus halodurans): glpK, Glycerol kinase (Q9KDW8; by sequence model)
- Haloarcula marismortui (strain ATCC 43049 / DSM 3752 / JCM 8966 / VKM B-1809) (Halobacterium marismortui): glpK, Glycerol kinase (Q5V4I4; by sequence model)
- Halobacterium salinarum (strain ATCC 29341 / DSM 671 / R1): glpK, Glycerol kinase (B0R6S2; by sequence model)
- Halobacterium salinarum (strain ATCC 700922 / JCM 11081 / NRC-1) (Halobacterium halobium): glpK, Glycerol kinase (Q9HNS5; by sequence model)
- Haloferax volcanii (strain ATCC 29605 / DSM 3757 / JCM 8879 / NBRC 14742 / NCIMB 2012 / VKM B-1768 / DS2) (Halobacterium volcanii): glpK, Glycerol kinase (D4GYI5; by sequence model)
- Haloquadratum walsbyi (strain DSM 16790 / HBSQ001): glpK, Glycerol kinase (Q18JE8; by sequence model)
- Halorhodospira halophila (strain DSM 244 / SL1) (Ectothiorhodospira halophila (strain DSM 244 / SL1)): glpK, Glycerol kinase (A1WT61; by sequence model)
- Halothermothrix orenii (strain H 168 / OCM 544 / DSM 9562): glpK, Glycerol kinase (B8CW97; by sequence model)
- Herminiimonas arsenicoxydans: glpK, Glycerol kinase (A4G1Q7; by sequence model)
- Janthinobacterium sp. (strain Marseille) (Minibacterium massiliensis): glpK, Glycerol kinase (A6SUL1; by sequence model)
- Klebsiella pneumoniae subsp. pneumoniae (strain ATCC 700721 / MGH 78578): glpK, Glycerol kinase (A6TFR2; by sequence model)
- Klebsiella variicola (strain 342) (Klebsiella pneumoniae): glpK, Glycerol kinase (B5XTD4; by sequence model)
- Koribacter versatilis (strain Ellin345): glpK, Glycerol kinase (Q1IMB2; by sequence model)
- Lachnoclostridium phytofermentans (strain ATCC 700394 / DSM 18823 / ISDg) (Clostridium phytofermentans): glpK, Glycerol kinase (A9KQC2; by sequence model)
- Lactiplantibacillus plantarum (strain ATCC BAA-793 / NCIMB 8826 / WCFS1) (Lactobacillus plantarum): glpK2, Glycerol kinase 2 (Q88YD9; by sequence model); glpK1, Glycerol kinase 1 (Q88ZF1; by sequence model)
- Lactobacillus acidophilus (strain ATCC 700396 / NCK56 / N2 / NCFM): glpK, Glycerol kinase (Q5FHZ6; by sequence model)
- Lactobacillus delbrueckii subsp. bulgaricus (strain ATCC BAA-365 / Lb-18): glpK, Glycerol kinase (Q047N5; by sequence model)
- Lactococcus lactis subsp. lactis (strain IL1403) (Streptococcus lactis): glpK, Glycerol kinase (Q9CG64; by sequence model)
- Latilactobacillus sakei subsp. sakei (strain 23K) (Lactobacillus sakei subsp. sakei): glpK, Glycerol kinase (Q38XX6; by sequence model)
- Leifsonia xyli subsp. xyli (strain CTCB07): glpK, Glycerol kinase (Q6AGR0; by sequence model)
- Leptospira biflexa serovar Patoc (strain Patoc 1 / ATCC 23582 / Paris): glpK, Glycerol kinase (B0SPA9; by sequence model)
- Leptospira biflexa serovar Patoc (strain Patoc 1 / Ames): glpK, Glycerol kinase (B0SG67; by sequence model)
- Leptothrix cholodnii (strain ATCC 51168 / LMG 8142 / SP-6) (Leptothrix discophora (strain SP-6)): glpK, Glycerol kinase (B1Y1L9; by sequence model)
- Ligilactobacillus salivarius (strain UCC118) (Lactobacillus salivarius): glpK, Glycerol kinase (Q1WVJ0; by sequence model)
- Limosilactobacillus reuteri (strain DSM 20016) (Lactobacillus reuteri): glpK, Glycerol kinase (A5VKE8; by sequence model)
- Limosilactobacillus reuteri subsp. reuteri (strain JCM 1112) (Lactobacillus reuteri): glpK, Glycerol kinase (B2G7U6; by sequence model)
- Listeria innocua serovar 6a (strain ATCC BAA-680 / CLIP 11262): glpK, Glycerol kinase (Q92BH6; by sequence model)
- Listeria monocytogenes serotype 4a (strain HCC23): glpK, Glycerol kinase (B8DHL0; by sequence model)
- Listeria monocytogenes serotype 4b (strain CLIP80459): glpK, Glycerol kinase (C1KVI5; by sequence model)
- Listeria monocytogenes serotype 4b (strain F2365): glpK, Glycerol kinase (Q71ZD2; by sequence model)
- Listeria monocytogenes serovar 1/2a (strain ATCC BAA-679 / EGD-e): glpK, Glycerol kinase (Q8Y6Z2; by sequence model)
- Listeria welshimeri serovar 6b (strain ATCC 35897 / DSM 20650 / CCUG 15529 / CIP 8149 / NCTC 11857 / SLCC 5334 / V8): glpK, Glycerol kinase (A0AIY7; by sequence model)
- Macaca fascicularis (Crab-eating macaque) (Cynomolgus monkey): GK2, Glycerol kinase 2 (Q4R4D5; physiological direction left-to-right; by similarity)
- Macrococcoides caseolyticum (strain JCSC5402) (Macrococcus caseolyticus): glpK, Glycerol kinase (B9EBI8; by sequence model)
